NPL3 (SGD:S000002840)
Organism: Saccharomyces cerevisiae S288C
Type: Gene Ontology causal activity model

Annotated activities:
- NPL3 has RNA polymerase II complex binding; input RPO21 [physical interaction: PMID 18818768]
- NPL3 has eukaryotic initiation factor 4G binding [direct assay: PMID 22284680]
- NPL3 has mRNA binding [direct assay: PMID 7774613]
- NPL3 acts in translational termination [mutant phenotype: PMID 19733178]
- NPL3 acts in autophagosome-lysosome fusion (occurs in nucleus) [mutant phenotype: PMID 40698511]
- NPL3 acts in positive regulation of transcription elongation by RNA polymerase II [direct assay: PMID 18818768]
- NPL3 acts in mRNA splicing, via spliceosome [genetic interaction: PMID 19061647]
- NPL3 acts in negative regulation of termination of RNA polymerase II transcription, poly(A)-coupled [direct assay: PMID 15902270]
- NPL3 acts in negative regulation of translation [direct assay: PMID 22284680]
- NPL3 has poly(A) binding [direct assay: PMID 7962083]
Other statements:
- NPL3 (located in cytoplasm) [mutant phenotype: PMID 8675010]
- NPL3 (located in cytoplasmic stress granule) [high throughput direct assay: PMID 26777405]
- NPL3 (located in nucleus) [direct assay: PMID 15572678]
- negative regulation of termination of RNA polymerase II transcription, poly(A)-coupled